# Putative helicase Mov10l1 (gene MOV10L1, UniProt Q9BXT6, HMDBP11808, locus 22q13.33); also called Moloney leukemia virus 10-like protein 1, MOV10-like protein 1

Organism: Homo sapiens
EC: 5.6.2.5
Specific function: Putative RNA helicase. Isoform 1 may play a role in male germ cell development.

## Associated metabolites
Adenosine triphosphate; Water; ADP; Phosphate

## Gene Ontology
Biological process: germ cell development; multicellular organismal development; spermatogenesis
Cellular component: intracellular
Molecular function: ATP-dependent RNA helicase activity; magnesium ion binding; ATP binding; RNA binding